malonate(in) + 2-oxoglutarate(out) = malonate(out) + 2-oxoglutarate(in)
Rhea reaction RHEA:71591

Left side:
- malonate [malonate(2−)] (inside): CHEBI:15792; formula C3H2O4, charge -2; SMILES O=C([O-])CC(=O)[O-]
- 2-oxoglutarate [2-oxoglutarate(2−)] (outside): CHEBI:16810; formula C5H4O5, charge -2; SMILES O=C([O-])CCC(=O)C(=O)[O-]
Right side:
- malonate [malonate(2−)] (outside): CHEBI:15792; formula C3H2O4, charge -2; SMILES O=C([O-])CC(=O)[O-]
- 2-oxoglutarate [2-oxoglutarate(2−)] (inside): CHEBI:16810; formula C5H4O5, charge -2; SMILES O=C([O-])CCC(=O)C(=O)[O-]
Reaction SMILES (left to right): O=C([O-])CC(=O)[O-].O=C([O-])CCC(=O)C(=O)[O-]>>O=C([O-])CC(=O)[O-].O=C([O-])CCC(=O)C(=O)[O-]
Status: approved, transport across a membrane, chemically balanced.

Enzymes curated in Swiss-Prot (6 proteins, 6 organisms):
- Bos taurus (Bovine): SLC25A11, Mitochondrial 2-oxoglutarate/malate carrier protein (P22292; experimental; PMID:8363582)
- Sus scrofa (Pig): SLC25A11, Mitochondrial 2-oxoglutarate/malate carrier protein (F1RFX9; experimental; PMID:4063354)
- Caenorhabditis elegans: misc-1, Mitochondrial 2-oxoglutarate/malate carrier protein (P90992; by similarity)
- Homo sapiens (Human): SLC25A11, Mitochondrial 2-oxoglutarate/malate carrier protein (Q02978; by similarity)
- Mus musculus (Mouse): Slc25a11, Mitochondrial 2-oxoglutarate/malate carrier protein (Q9CR62; by similarity)
- Rattus norvegicus (Rat): Slc25a11, Mitochondrial 2-oxoglutarate/malate carrier protein (P97700; curator inference; PMID:3355813)

Literature: PMID:8363582, PMID:4063354
